EC 1.14.15.32: pentalenene oxygenase (BRENDA)
Reaction: + 2 reduced ferredoxin [iron-sulfur] cluster + 2 H+ + = + 2 oxidized ferredoxin [iron-sulfur] cluster + 2 H2O
Synonyms: CYP183A1, EC 1.14.13.133, PtlI, SAV2999
MetaCyc pathways: neopentalenoketolactone and pentalenate biosynthesis; pentalenolactone biosynthesis

Protein in Streptomyces avermitilis: studied in [Quaderer 2006]
Substrates and products in Streptomyces avermitilis: (+/-)-pentalenene + reduced ferredoxin [iron-sulfur] cluster + H+ + O2 <=> pentalen-13-al + oxidized ferredoxin [iron-sulfur] cluster + H2O [Quaderer 2006]
Cofactors in Streptomyces avermitilis: NADPH [Quaderer 2006]
KM in Streptomyces avermitilis: 0.00333 mM for (+/-)-pentalenene (recombinant enzyme, in 50 mM phosphate buffer, 10% (v/v) glycerol, pH 7.4, at 22°C) [Quaderer 2006]
kcat in Streptomyces avermitilis: 0.00838 s-1 for (+/-)-pentalenene (recombinant enzyme, in 50 mM phosphate buffer, 10% (v/v) glycerol, pH 7.4, at 22°C) [Quaderer 2006]
pH optimum in Streptomyces avermitilis: 8 [Quaderer 2006]
Cloning in Streptomyces avermitilis: expressed in Escherichia coli BL21(DE3) cells as a C-terminal-His6-tag protein [Quaderer 2006]
Purification in Streptomyces avermitilis: Ni-NTA column chromatography [Quaderer 2006]
Names used in Streptomyces avermitilis: CYP183A1 [Quaderer 2006]; PtlI [Quaderer 2006]; SAV2999 [Quaderer 2006]

References:
[Quaderer 2006] Quaderer, R.; Omura, S.; Ikeda, H.; Cane, D. Pentalenolactone biosynthesis. Molecular cloning and assignment of biochemical function to PtlI, a cytochrome P450 of Streptomyces avermitilis (2006), J. Am. Chem. Soc., 128, 13036-13037.